A compound

Properties:
  Formula: C13H10O2
  Exact mass: 198.0681
  Mol weight: 198.2173

The compound described above: 4-Hydroxybenzophenone
KEGG compound C14230
Also called: (4-Hydroxyphenyl)phenylmethanone

Cross-references:
  CAS: 1137-42-4
  PubChem: 7847040
  ChEBI: 34421
  NIKKAJI: J94.835G
